MNXR100201: Alpha-N-acetylglucosaminyltransferase I, Golgi apparatus

Reaction: UDP (MNXM1102128) + Heparan sulfate, precursor 1 (MNXM11779) = UDP-N-acetyl-alpha-D-glucosamine (MNXM1104529) + Chondroitin sulfate/heparan sulfate linkage region (GlcA-(Gal)2-Xyl-L-Ser (protein)) (MNXM163780)
Not balanced or not checked.

The same reaction in each source database:
- BiGG GLCNACT1g_cho (Alpha-N-acetylglucosaminyltransferase I, Golgi apparatus): H+ + Heparan sulfate, precursor 1 + UDP C9H11N2O12P2 = UDP-N-acetyl-D-glucosamine + Chondroitin sulfate/heparan sulfate linkage region (GlcA-(Gal)2-Xyl-L-Ser (protein))
